hsa-miR-92b-5p
Homo sapiens, miRTarBase

Content: experimentally tested microRNA to target interactions; genes are those of the organism named

Weak evidence from CLASH, PMID 23622248 (13):
- ACOX1 (acyl-CoA oxidase 1)
- CACNG8 (calcium voltage-gated channel auxiliary subunit gamma 8)
- DDT (D-dopachrome tautomerase)
- DLST (dihydrolipoamide S-succinyltransferase)
- GPI (glucose-6-phosphate isomerase)
- H2AC14 (H2A clustered histone 14)
- H2BC17 (H2B clustered histone 17)
- KIAA1671 (KIAA1671)
- NDE1 (nudE neurodevelopment protein 1)
- RNASEK (ribonuclease K)
- SAMD4B (sterile alpha motif domain containing 4B)
- SRGAP1 (SLIT-ROBO Rho GTPase activating protein 1)
- USP6NL (USP6 N-terminal like)

Weak evidence from HITS-CLIP, PMID 19536157 (4):
- CALU (calumenin)
- ERCC6L (ERCC excision repair 6 like DNA helicase)
- FKRP (fukutin related protein)
- GNL3L (G protein nucleolar 3 like)

Weak evidence from HITS-CLIP, PMID 23824327 (4):
FAHD1 FAM186A FAM241A MON1B

Weak evidence from PAR-CLIP, PMID 20371350 (3):
AKT2 FN3K MNT

Weak evidence from PAR-CLIP, PMID 21572407 (1):
RNF146

Weak evidence from PAR-CLIP, PMID 22012620 (1):
INVS

Weak evidence from PAR-CLIP, PMID 23446348 (1):
- THAP8 (THAP domain containing 8)

Weak evidence from PAR-CLIP, PMID 23592263 (20):
- ARHGAP39 (Rho GTPase activating protein 39)
- B3GALNT2 (beta-1,3-N-acetylgalactosaminyltransferase 2)
- BCL7B (BAF chromatin remodeling complex subunit BCL7B)
- BICRA (BRD4 interacting chromatin remodeling complex associated protein)
- CDCA4 (cell division cycle associated 4)
- CNBP (CCHC-type zinc finger nucleic acid binding protein)
- FBXL8 (F-box and leucine rich repeat protein 8)
- FIBCD1 (fibrinogen C domain containing 1)
- GATAD2A (GATA zinc finger domain containing 2A)
- GCK (glucokinase)
- GPATCH3 (G-patch domain containing 3)
- HIVEP3 (HIVEP zinc finger 3)
- KHSRP (KH-type splicing regulatory protein)
- MID1IP1 (MID1 interacting protein 1)
- MRPL34 (mitochondrial ribosomal protein L34)
- PIEZO1 (piezo type mechanosensitive ion channel component 1 (Er blood group))
- PRICKLE1 (prickle planar cell polarity protein 1)
- RAB11B (RAB11B, member RAS oncogene family)
- SLC7A5 (solute carrier family 7 member 5)
- SRCIN1 (SRC kinase signaling inhibitor 1)

Weak evidence from PAR-CLIP, PMID 26701625 (12):
- AGO2 (argonaute RISC catalytic component 2)
- CSK (C-terminal Src kinase)
- FOXJ2 (forkhead box J2)
- GNAI2 (G protein subunit alpha i2)
- IFFO2 (intermediate filament family orphan 2)
- LARP1 (La ribonucleoprotein 1, translational regulator)
- NFIC (nuclear factor I C)
- NPLOC4 (NPL4 homolog, ubiquitin recognition factor)
- REXO1 (RNA exonuclease 1 homolog)
- SBF1 (SET binding factor 1)
- SEMA6B (semaphorin 6B)
- SOCS7 (suppressor of cytokine signaling 7)

Weak evidence from PAR-CLIP, PMID 27292025 (3):
HCFC1, BCL2L11, TPP1
